Kinetic measurements of one enzymatic reaction
Homo sapiens: aralkylamine N-acetyltransferase (EC 2.3.1.87), AANAT (Q16613). Source: cAmp regulation of arylalkylamine N-acetyltransferase (AANAT, EC 2.3.1.87): a new cell line (1E7) provides evidence of intracellular AANAT activation (PMID 11313340).
  - forward direction; rate law Michaelis-Menten; recombinant; pH 6.8, 30 °C; concentration(Acetyl-CoA) 0.001 M, Km(Tyramine) 0.0106 ± 0.0018 M, concentration(Tyramine) 4e-05 to 0.02 M
  - forward direction; rate law Michaelis-Menten; recombinant; pH 6.8, 30 °C; concentration(Acetyl-CoA) 0.001 M, Km(Tyramine) 0.0133 ± 0.0025 M, concentration(Tyramine) 4e-05 to 0.02 M
Ovis aries: aralkylamine N-acetyltransferase (EC 2.3.1.87), AANAT (Q29495). Source: cAmp regulation of arylalkylamine N-acetyltransferase (AANAT, EC 2.3.1.87): a new cell line (1E7) provides evidence of intracellular AANAT activation (PMID 11313340).
  - forward direction; tissue pineal gland; rate law Michaelis-Menten; recombinant; pH 6.8, 30 °C; concentration(Tyramine) 4e-05 to 0.02 M, concentration(Acetyl-CoA) 0.001 M, Km(Tyramine) 0.0022 ± 0.0005 M

Reaction: Acetyl-CoA + Tyramine <-> Coenzyme A + N-Acetyltyramine (SABIO-RK)